# Corticotropin releasing hormone receptors
Organism: Homo sapiens
Source: HGNC, mainclass

Members (2):
1. CRHR1, CRHR2